Transport systems of one family in the Transporter Classification Database (α-Type Channels).

7 TMS ion channel (7TMIC) of 679 aas and 7 TMSs in a 2 or 3 + 2 + 2 + 1 TMS arrangement (Himmel et al. 2023).
  Example: 7TMIC of Tetrahymena thermophila
  Substrates: inorganic ion
  Protein: TTHERM_00382410 (Q23F73) - Transmembrane protein, putative - Tetrahymena thermophila (strain SB210) - 7 TMS

Uncharacterized protein of 660 aas and 7 - 10 TMSs in a 2 or 3 + 2 or 3 + 2 or 3 + 1 TMS arrangement.
  Example: UP of Marchantia polymorpha
  Protein: PTQ50475.1 - hypothetical protein MARPO_0001s0433 - Marchantia polymorpha - 9 TMS

Uncharacterized protein of 704 aas and 7 or 8 TMSs in a 2 or 3 + 2 + 2 + 1 TMS arrangement.
  Example: UP of Moneuplotes crassus
  Protein: CAI2385360.1 - unnamed protein product - Moneuplotes crassus - 7 TMS

Uncharacterized protein of 646 aas and probably 7 TMSs in a 2 + 2 + 2 + 1 TMS arrangement within residues 380 - 646.
  Example: UP of Stylonychia lemnae
  Protein: CDW74110.1 - UNKNOWN - Stylonychia lemnae - 5 TMS

Uncharacterized protein of 549 aas and 7 or 8 TMSs in a 2 or 3 + 2 + 2 + 1 TMS arrangement.
  Example: UP of Blepharisma stoltei
  Protein: CAG9324458.1 - unnamed protein product - Blepharisma stoltei - 8 TMS

Uncharacterized protein of 648 aas with 8 TMSs in a 3 + 2 + 2 + 1 TMS arrangement.
  Example: UP of Amoeboaphelidium protococcarum
  Protein: KAI3650615.1 - hypothetical protein MP228_004096 - Amoeboaphelidium protococcarum - 8 TMS

Uncharacterized protein of 863 aas and 7 or 8 TMSs in a 2 or 3 + 2 +2 +1 TMS arrangement with the first 6 or 7 occurring within residues 300 -650, and the last TMS at the C-terminus.
  Example: UP of Tetrahymena thermophila
  Protein: TTHERM_00242460 (I7MMF0) - Transmembrane protein, putative - Tetrahymena thermophila (strain SB210) - 6 TMS

Uncharacterized protein of 648 aas and 7 or 8 TMSs in a 3 + 2 + 2 + 1 TMS arrangement.
  Example: UP of Paramecium tetraurelia
  Protein: XP_001425704.1 - uncharacterized protein GSPATT00004678001 - Paramecium tetraurelia - 7 TMS

Name of this entry: The Ubiquitous Insect Chemoreceptor (UICR or 7TMIC) Family (TC 1.A.151).